# Lutrelin acetate (USAN)
KEGG drug D04823

## Properties
- Formula: C65H85N17O12. C2H4O2
- Exact mass: 1355.6775
- Mol weight: 1356.53

## Efficacy
- Gonadotropin-releasing hormone receptor agonist

## Targets
- GNRHR

## Pathways of the targets
- Neuroactive ligand-receptor interaction (hsa04080)
- GnRH signaling pathway (hsa04912)

## Class
- Hormonal agent
- DG01494  Gonadotropin-releasing hormone (GnRH) receptor agonist

## Classification
- Drug groups > Hormonal agent > DG01494  Gonadotropin-releasing hormone (GnRH) receptor agonist
- Target-based classification of drugs > G Protein-coupled receptors > Rhodopsin family > Gonadotropin-releasing hormone > GNRHR

## Comment
- LHRH-release-stimulating peptide

## Cross-references
- CAS: 83784-18-3
- PubChem: 47206609
- LigandBox: D04823
